Relations of Homo sapiens IMMP1L in Comparative Toxicogenomics Database, through Pathway Commons
Gene-to-gene relations here were derived automatically, often by joining two papers through a shared chemical. They need not mean that one gene acts on the other.

IMMP1L has its expression controlled by NOG [PMID 27188386].
IMMP1L is affected by (-)-epigallocatechin 3-gallate [PMID 22079256]; 14-Deoxy-11,12-didehydroandrographolide [PMID 22101062]; N(alpha)-methyl-L-tryptophan [PMID 31054353]; Resveratrol [PMID 19167446]; aflatoxin B1 [PMID 27153756]; all-trans-retinoic acid [PMID 21934132]; atrazine [PMID 22378314]; clothianidin [PMID 31626844]; copper(II) sulfate [PMID 19549813]; coumestrol [PMID 19167446]; cyclosporin A [PMID 20106945, 25562108]; dicrotophos [PMID 28302478]; dorsomorphin [PMID 27188386]; methylmercury chloride [PMID 23103053, 28001369]; paracetamol [PMID 25704631]; perfluorooctane-1-sulfonic acid [PMID 27153767]; potassium chromate [PMID 22079256]; quercetin [PMID 21632981]; sunitinib [PMID 31533062]; thimerosal [PMID 27188386]; trichostatin A [PMID 24935251, 26272509, 27188386]; tris(2-butoxyethyl) phosphate [PMID 29024780]; valproic acid [PMID 24935251, 25979313, 28001369, 29154799]; vorinostat [PMID 27188386].